RCN1: innate immunity interactions
Curated in InnateDB. Organism: Homo sapiens.

RNF2 (RING1B) physically associates with RCN1 (physical association). coimmunoprecipitation, epithelial cell, prostate gland, PMID 24457600